Organism: Mus musculus

Receptors in cell-cell communication lists:
Mog (Myelin-oligodendrocyte glycoprotein): listed by Cain 2020, Skelly 2018
Q3UY21: listed by OmniPath ligrecextra

Ligand: Olah
Protein name: S-acyl fatty acid synthase thioesterase, medium chain